Nfix (MGI:MGI:97311)
Organism: Mus musculus
Type: Gene Ontology causal activity model

Annotated activities:
- Nfix acts causally upstream of or within astrocyte differentiation (occurs in cerebellum; results in acquisition of features of astrocyte of the cerebellum) [mutant phenotype: PMID 21800304]
- Nfix acts causally upstream of or within cerebellum development (results in development of cerebellum) [mutant phenotype: PMID 21800304]
- Nfix acts causally upstream of or within positive regulation of transcription by RNA polymerase II [direct assay: PMID 9056636]
- Nfix acts causally upstream of or within cerebellar granule cell differentiation [mutant phenotype: PMID 21800304]
- Nfix acts causally upstream of or within cerebellar Purkinje cell layer development (results in development of cerebellum Purkinje cell layer) [mutant phenotype: PMID 21800304]